# TMUB1
Organism: Homo sapiens
Identifier: Q9BVT8
Protein name: Transmembrane and ubiquitin-like domain-containing protein 1

Regulation collected from pathway and interaction resources:
- Binding partners, no direction known: ERLIN2 [HINT, IntAct; PMID 21343306, 33961781]

Intercellular roles and location: intracellular, transmembrane